Fingolimod
KEGG drug group DG00741

Class:
  Metabolizing enzyme substrate
  DG02980  CYP4F2 substrate

Members:
  D10001  Fingolimod (INN)
  D04187  Fingolimod hydrochloride (JAN/USAN)  <JP/US>
  D12549  Fingolimod lauryl sulfate  <US>

Comment:
  ATC code: L04AE01
